NDUFAF4: pathway-derived functional interactions
Reactome functional interaction network. Organism: Homo sapiens.

- NDUFAF4 is acted on by [activation] DMAC1, DMAC2, LYRM2, NDUFAF8, PYURF.
- NDUFAF4 is functionally linked, without direction, to [same complex, shared input] ACAD9, COA1, ECSIT, MT-ND1, MT-ND2, MT-ND3, MT-ND4, MT-ND5, MT-ND6, NDUFA1, NDUFA10, NDUFA11, NDUFA12, NDUFA13, NDUFA2, NDUFA3, NDUFA5, NDUFA6, NDUFA7, NDUFA8, NDUFA9, NDUFAB1, NDUFAF1, NDUFAF2, NDUFAF3, NDUFAF5, NDUFAF6, NDUFAF7, NDUFB1, NDUFB10, NDUFB11, NDUFB2, NDUFB3, NDUFB4, NDUFB5, NDUFB6, NDUFB7, NDUFB8, NDUFB9, NDUFC1, NDUFC2, NDUFS1, NDUFS2, NDUFS3, NDUFS4, NDUFS5, NDUFS6, NDUFS7, NDUFS8, NDUFV1, NDUFV2, NDUFV3, TIMMDC1, TMEM126B, TMEM186.